# STRADA mutation
KEGG variant 92335v1, Homo sapiens
Type: Loss of function
Gene: STRADA  STE20 related adaptor alpha

Variations:
- mutations; OmimVar: 608626

Networks:
- mTOR signaling (nt06522)

Diseases:
- Polyhydramnios, megalencephaly, and symptomatic epilepsy (H01112)

References:
- Puffenberger EG et al. Polyhydramnios, megalencephaly and symptomatic epilepsy caused by a homozygous 7-kilobase deletion in LYK5. Brain 130:1929-41 (2007) doi:10.1093/brain/awm100
- Aerden M et al. Homozygous missense STRADA mutation in a patient with polyhydramnios, megalencephaly and symptomatic epilepsy syndrome. Clin Dysmorphol 30:121-124 (2021) doi:10.1097/MCD.0000000000000368
